Organism: Beauveria felina SYSU-MS7908
Core enzymes: NRPS

Genes, in cluster order
- isdA: nonribosomal peptide synthetase IsdA
- isdB: aldo-keto reductase IsdB

References: PMID 37310400, doi:10.1021/acs.jafc.3c02415

The cluster makes isaridins (FunBGCs FBGC00667).